MNXR117081: reaction in the MetaNetX namespace

Reaction: 2-(L-cystein-S-yl)-2-(1H-indol-3-yl)-acetonitrile + a reduced flavin + O2 = dihydrocamalexic acid + hydrogen cyanide + an oxidized flavin + 2 H2O
Not balanced or not checked.
Compounds:
- 2-(L-cystein-S-yl)-2-(1H-indol-3-yl)-acetonitrile (MNXM11868; chebi:79191), C13H13N3O2S, charge 0, SMILES N#CC(SC[C@H]([NH3+])C(=O)[O-])C1=CNC2=C1C=CC=C2
- a reduced flavin (MNXM728238; chebi:62787), C12H11N4O2*, charge 0, SMILES [*]N1C2=CC(C)=C(C)C=C2NC2=C1NC(=O)NC2=O
- O2 (MNXM735438; chebi:15379), O2, charge 0, SMILES O=O
- dihydrocamalexic acid (MNXM163356; chebi:47794), C12H10N2O2S, charge 0, SMILES O=C(O)C1CSC(C2=CNC3=C2C=CC=C3)=N1
- hydrogen cyanide (MNXM727657; chebi:18407), CHN, charge 0, SMILES [H]C#N
- an oxidized flavin (MNXM729100; chebi:60531), C12H8N4O2*, charge -1, SMILES [*]N1C2=CC(C)=C(C)C=C2N=C2C(=O)[N-]C(=O)N=C21
- H2O (WATER; mnx:WATER), H2O, charge 0, SMILES [H]O[H]

The same reaction in each source database:
- MetaCyc RXN-11666: 2-(cystein-S-yl)-2-(1H-indol-3-yl)-acetonitrile + dioxygen + a reduced [NADPH-hemoprotein reductase] => (R)-dihydrocamalexate + hydrogen cyanide + 2 H2O + an oxidized [NADPH-hemoprotein reductase] + H+
